picolinic acid (Homo sapiens): relations recorded in Recon X
These relations were computed from reaction records, so a cited paper may support only one of the underlying steps.

picolinic acid is produced from 2-aminomuconate 6-semialdehyde(1-) [PMID 9291104].
picolinic acid is used to produce 2-aminomuconate 6-semialdehyde(1-) [PMID 9291104].